plumbagin biosynthesis

Organisms with evidence: Plumbago europaea, Plumbago indica
Source: PlantCyc 17.0

Identifier: PWY-6314
Pathway class: Polyketide Biosynthesis
Expected taxonomic range: cellular organisms
References: PMID 17229146, 18507021, 18187487

Summary:
plumbagin is the napthoquinone, 5-Hydroxy-2-methyl-1,4-naphthoquinone. It is was isolated from Plumbago indica and subsequently identified in a number of microbes and other plants. This secondary metabolite has several pharamocological uses such as antimicrobial, antimalarial and anticancer agents. Its action on non-small lung cells has been demonstarted [PMID 18507021]. Plumbagin's role as an antiproliferative agent shows that it disrupts the microtubule network by tubulin binding [PMID 18507021]. It is a promising chemotherapeutic candidate for breast cancer [PMID 18187487]. It is a yellow colored pigment. plumbagin accumulates in the roots of Plumbago indica. plumbagin is made of 6 acetate units as seen in Drosophyllum lusitanicum and Plumbago europaea [PMID 17229146]. The basic skeleton of the napthpthaquinone plumbagin is produced by a polyketide synthase.

Reaction steps:
1. acetyl-CoA + malonyl-CoA + NADPH + H+ + dioxygen => 1,8-dihydroxy-3-methylnaphthalene + CO2 + coenzyme A + NADP+ + H2O (EC 2.3.1)
   enzyme: naphthylisoquinoline alkaloid precursor synthase [Plumbago indica], encoded by PKS; evidence: PMID 17229146. Note: A cDNA clone was isolated from the roots of plumbagin biosynthesis. The cDNA encoded a polyketide synthase, which was recombinantly expressed in E.coli and functionally characterized. The translated protein could catalyze the condensation of acetyl-CoA with 5 malonyl-CoA and produce an alpha pyrone. This novel PKS is involved in the biosynthesis of naphthoquinones.
2. 1,8-dihydroxy-3-methylnaphthalene => plumbagin
   no enzyme is linked to this step in the database

Genes (1): PKS
